nifekalant
Homo sapiens, Comparative Toxicogenomics Database, MeSH C076259

Nifekalant affects the activity of protein:
- KCNH2 (PMID 22020101)

Nifekalant results in decreased activity of protein:
- KCNH2 (PMID 28551711)

Interactions in context:
- nifekalant inhibits the reaction [SLC22A2 protein results in increased uptake of 4-(4-dimethylaminostyryl)-1-methylpyridinium] (PMID 21599003)

Effects on cell and tissue processes:
- [nifekalant co-treated with Tretinoin] results in increased cell death, in Lung, Cell Line, Tumor (PMID 26498558)
